PCDHA2 (protocadherin alpha 2)
Signalling relations curated in SPIKE. Organism: Homo sapiens.

- Interacts with: CRK [PMID 17474147]